EC 3.5.4.4: adenosine deaminase (BRENDA) (part 6 of 6)
Reaction: adenosine + H2O = Inosine + NH3

Gutierrez, A.M.; De La Cruz-Sanchez, E.; Montes, A.; Sotillo, J.; Gutierrez-Panizo, C.; Fuentes, P.; Tornel, P.L.; Cabezas-Herrera, J. Easy and non-invasive disease detection in pigs by adenosine deaminase activity determinations in saliva (2017), PLoS ONE, 12, e0179299 .
Organisms: Sus scrofa
Protein: ADA2 (P58780)
Natural substrates and products: adenosine + H2O => inosine + NH3
Source tissue: saliva (the salivary levels of adenosine deaminase activity are significantly elevated in animals with local inflammation, gastrointestinal disorder and respiratory disorder)
Application: analysis (analysis of adenosine deaminase in saliva could be used as a simple, rapid, economic and non-invasive diagnostic tool in porcine production in field conditions); diagnostics (analysis of adenosine deaminase in saliva could be used as a simple, rapid, economic and non-invasive diagnostic tool in porcine production in field conditions)
Names used: ADA

Pirincci, N.; Kaya, T.Y.; Kaba, M.; Ozan, T.; Gecit, I.; Oezveren, H.; Eren, H.; Ceylan, K. Serum adenosine deaminase, catalase, and carbonic anhydrase activities in patients with renal cell carcinoma (2017), Redox Rep., 22, 252-256 .
Organisms: Homo sapiens
Natural substrates and products: adenosine + H2O => inosine + NH3
Source tissue: blood serum (adenosine deaminase activity is significantly higher in patients with renal cell carcinoma than in controls)
Application: diagnostics (adenosine deaminase activity is significantly higher in patients with renal cell carcinoma than in controls. The marker adenosine deaminase might be potentially important as an additional biochemical tool for diagnosing renal cell carcinoma)

Doshi, K.M.; Loukanina, N.N.; Polowick, P.L.; Holbrook, L.A. Seed specific expression and analysis of recombinant human adenosine deaminase (hADA) in three host plant species (2016), Transgenic Res., 25, 629-637 .
Organisms: Homo sapiens
Protein: ADA (P00813)
Natural substrates and products: adenosine + H2O => inosine + NH3
Temperature optimum: 37 °C (assay at)
Cloning: the activity of human adenosine deaminase (hADA) expressed in transgenic seeds of three different plant species: pea (Pisum sativum L.), Nicotiana benthamiana L. and tarwi (Lupinus mutabilis Sweet) is compared. All three species are transformed with the same expression vector containing the hADA gene driven by the seed-specific promoter LegA2 with an apoplast targeting pinII signal peptide. During the study, several independent transgenic lines are generated and screened from each plant species and only lines with a single copy of the gene of interest are used for hADA expression analysis. A stable transgenic canola line expressing the ADA protein, under the control of 35S constitutive promoter is used as both as a positive control and for comparative study with the seed specific promoter. The highest activity of the hADA enzyme (U/g seed) is reported in tarwi (4.26 U/g) followed by pea (3.23 U/g) and Nicotiana benthamiana (1.69 U/g)
Names used: HadA